One subsystem of iEKO11_1354, a genome-scale metabolic model of Escherichia coli KO11FL: 19 reactions and 19 genes.

1. Aspartate kinase, EC 2.7.2.4
   L-Aspartate + ATP <-> 4-Phospho-L-aspartate + ADP  (cytosol)
   Genes: EKO11_3910 or EKO11_4371 or EKO11_4298

2. Aspartate-semialdehyde dehydrogenase, EC 1.2.1.11
   L-Aspartate 4-semialdehyde + Nicotinamide adenine dinucleotide phosphate + Phosphate <-> 4-Phospho-L-aspartate + H+ + Nicotinamide adenine dinucleotide phosphate - reduced  (cytosol)
   Genes: EKO11_0308

3. L-allo-threonine dehydrogenase, EC 1.1.1.381
   L-Allo-threonine + Nicotinamide adenine dinucleotide phosphate <-> L-2-Amino-3-oxobutanoate + H+ + Nicotinamide adenine dinucleotide phosphate - reduced  (cytosol)
   Genes: EKO11_2270

4. L-2-amino-3-oxobutanoate decarboxylation (spontaneous), EC 1.1.1.381
   L-2-Amino-3-oxobutanoate + H+ -> Aminoacetone + CO2  (cytosol)
   Genes: none (spontaneous)

5. Aminopropanol dehydrogenase reversible, EC 2.3.1.37, 1.1.1.75
   Aminoacetone + H+ + Nicotinamide adenine dinucleotide - reduced <-> 1-Aminopropan-2-ol + Nicotinamide adenine dinucleotide  (cytosol)
   Genes: EKO11_4366

6. Homoserine dehydrogenase (NADPH), EC 1.1.1.3
   L-Homoserine + Nicotinamide adenine dinucleotide phosphate <-> L-Aspartate 4-semialdehyde + H+ + Nicotinamide adenine dinucleotide phosphate - reduced  (cytosol)
   Genes: EKO11_4371 or EKO11_3910

7. Dihydrodipicolinate synthase
   L-Aspartate 4-semialdehyde + Pyruvate -> 2,3-Dihydrodipicolinate + 2 H2O + H+  (cytosol)
   Genes: EKO11_1256

8. Dihydrodipicolinate reductase (NADPH), EC 1.3.1.26
   2,3-Dihydrodipicolinate + H+ + Nicotinamide adenine dinucleotide phosphate - reduced -> Nicotinamide adenine dinucleotide phosphate + 2,3,4,5-Tetrahydrodipicolinate  (cytosol)
   Genes: EKO11_3882

9. Tetrahydrodipicolinate succinylase, EC 2.3.1.117
   H2O + Succinyl-CoA + 2,3,4,5-Tetrahydrodipicolinate -> Coenzyme A + N-Succinyl-2-L-amino-6-oxoheptanedioate  (cytosol)
   Genes: EKO11_3752

10. Succinyldiaminopimelate transaminase, EC 2.6.1.17
   2-Oxoglutarate + N-Succinyl-LL-2,6-diaminoheptanedioate <-> L-Glutamate + N-Succinyl-2-L-amino-6-oxoheptanedioate  (cytosol)
   Genes: EKO11_0385

11. Homoserine kinase, EC 2.7.1.39
   ATP + L-Homoserine -> ADP + H+ + O-Phospho-L-homoserine  (cytosol)
   Genes: EKO11_3909

12. Threonine synthase, EC 4.2.3.1
   H2O + O-Phospho-L-homoserine -> Phosphate + L-Threonine  (cytosol)
   Genes: EKO11_3908

13. Threonine aldolase, EC 4.1.2.5, 4.1.2.48
   L-Threonine -> Acetaldehyde + Glycine  (cytosol)
   Genes: EKO11_1182 or EKO11_2966

14. Phospho-L-threonine phosphatase (periplasmic), EC 3.1.3
   H2O + L-Threonine O-3-phosphate -> Phosphate + L-Threonine  (periplasm)
   Genes: EKO11_4265

15. Succinyl-diaminopimelate desuccinylase, EC 3.5.1.18
   H2O + N-Succinyl-LL-2,6-diaminoheptanedioate -> LL-2,6-Diaminoheptanedioate + Succinate  (cytosol)
   Genes: EKO11_1266

16. Diaminopimelate epimerase, EC 5.1.1.7
   LL-2,6-Diaminoheptanedioate <-> Meso-2,6-Diaminoheptanedioate  (cytosol)
   Genes: EKO11_4549

17. Diaminopimelate decarboxylase, EC 4.1.1.20
   Meso-2,6-Diaminoheptanedioate + H+ -> CO2 + L-Lysine  (cytosol)
   Genes: EKO11_0902

18. Lysine decarboxylase, EC 4.1.1.18
   H+ + L-Lysine -> 1,5-Diaminopentane + CO2  (cytosol)
   Genes: EKO11_3732

19. L-allo-Threonine Aldolase
   L-Allo-threonine -> Acetaldehyde + Glycine  (cytosol)
   Genes: EKO11_1182 or EKO11_2966

Genes: EKO11_4366, EKO11_3910, EKO11_4371, EKO11_4298, EKO11_2270, EKO11_0308, EKO11_3882, EKO11_1256, EKO11_0902, EKO11_4549, EKO11_3909, EKO11_3732, EKO11_4265, EKO11_1266, EKO11_0385, EKO11_3752, EKO11_1182, EKO11_2966, EKO11_3908

Subsystem: Threonine and Lysine Metabolism